EC 4.4.1.21: S-ribosylhomocysteine lyase (BRENDA) (part 2 of 3)
Reaction: S-(5-deoxy-D-ribos-5-yl)-L-homocysteine = L-homocysteine + (4S)-4,5-dihydroxypentan-2,3-dione

Ki:
- 0.00037 mM for (2S)-2-amino-4-[(2R,3R)-2,3-dihydroxy-3-N-hydroxycarbamoylpropylmercapto] butyric acid (Co2+ substituted enzyme); Bacillus subtilis [Zhu 2006]
- 0.00043 mM for (2S)-2-amino-4-[(2R,3R)-2,3-dihydroxy-3-N-hydroxycarbamoylpropylmercapto] butyric acid (Fe2+ substituted enzyme); Bacillus subtilis [Zhu 2006]
- 0.00072 mM for (2S)-2-amino-4-[(2R,3S)-2,3-dihydroxy-3-N-hydroxycarbamoylpropylmercapto] butyric acid (Co2+ substituted enzyme); Bacillus subtilis [Zhu 2006]
- 0.00072 mM for (2S)-2-amino-4-[(2R,3S)-2,3-dihydroxy-3-N-hydroxycarbamoylpropylmercapto] butyric acid (Fe2+ substituted enzyme); Bacillus subtilis [Zhu 2006]
- 0.0032 mM for (2S)-2-amino-4-[(2R,3S)-2,3-dihydroxy-3-N-hydroxycarbamoylpropylmercapto] butyric acid (Co2+ substituted enzyme); Escherichia coli [Shen 2006]
- 0.0035 mM for S-(4-amino-4,5-dideoxy-alpha/beta-D-ribofuranos-5-yl)-L-homocysteine (pH 7.0, 22°C); Bacillus subtilis [Malladi 2011]
- 0.0042 mM for S-(5-deoxy-D-xylofuranos-5-yl)-L-homocysteine (pH 7.0, 23°C); Bacillus subtilis [Wnuk 2009]
- 0.0077 mM for S-(3,5-dideoxy-3-fluoro-D-xylofuranos-5-yl)-L-homocysteine (pH 7.0, 23°C); Bacillus subtilis [Wnuk 2009]
- 0.0079 mM for S-(5-deoxy-3-deoxy-3-bromo-D-xylofuranos-5-yl)-L-homocysteine (pH 7.0, 23°C); Bacillus subtilis [Wnuk 2009]
- 0.0079 mM for S-[3-bromo-3,5-dideoxy-D-ribofuranos-5-yl]-L-homocysteine (wild type enzyme); Bacillus subtilis [Gopishetty 2009]
- 0.0097 mM for (2S)-2-amino-4-[(2R,3S)-2,3-dihydroxy-3-N-hydroxycarbamoylpropylmercapto] butyric acid (Co2+ substituted enzyme); Vibrio harveyi [Zhu 2006]
- 0.0106 mM for (2S)-2-amino-4-[(2R,3R)-2,3-dihydroxy-3-N-hydroxycarbamoylpropylmercapto] butyric acid (Zn2+ substituted enzyme); Bacillus subtilis [Zhu 2006]
- 0.0106 mM for S-(5-deoxy-3-deoxy-3-fluoro-D-xylofuranos-5-yl)-L-homocysteine (pH 7.0, 23°C); Bacillus subtilis [Wnuk 2009]
- 0.0106 mM for S-[3-fluoro-3,5-dideoxy-D-ribofuranos-5-yl]-L-homocysteine (wild type enzyme); Bacillus subtilis [Gopishetty 2009]
- 0.0127 mM for (2S)-2-amino-4-[(2R,3R)-2,3-dihydroxy-3-N-hydroxycarbamoylpropylmercapto] butyric acid (Co2+ substituted enzyme); Escherichia coli [Shen 2006]
- 0.0128 mM for (2S)-2-amino-4-[(2R,3R)-2,3-dihydroxy-3-N-hydroxycarbamoylpropylmercapto] butyric acid (Co2+ substituted enzyme); Vibrio harveyi [Zhu 2006]
- 0.0196 mM for (2S)-2-amino-4-[(2R,3S)-2,3-dihydroxy-3-N-hydroxycarbamoylpropylmercapto] butyric acid (Zn2+ substituted enzyme); Bacillus subtilis [Zhu 2006]
- 0.037 mM for S-(4-amino-4,5-dideoxy-D-ribono-1,4-lactam-5-yl)-L-homocysteine (pH 7.0, 22°C); Bacillus subtilis [Malladi 2011]
- 0.042 mM for S-(3,5-dideoxy-3-fluoro-1-O-methyl-D-xylofuranos-5-yl)-L-homocysteine (pH 7.0, 23°C); Bacillus subtilis [Wnuk 2009]
- 0.042 mM for S-(5-deoxy-3-O-methyl-D-ribofuranos-5-yl)homocysteine (pH 7.0, 23°C); Bacillus subtilis [Wnuk 2009]
- 0.047 mM for S-[3-bromo-3,5-dideoxy-D-ribofuranos-5-yl]-L-homocysteine (wild type enzyme); Escherichia coli, Vibrio harveyi [Gopishetty 2009]
- 0.048 mM for S-(1-amino-1,4-anhydro-1,5-dideoxy-D-ribitol-5-yl)-L-homocysteine (pH 7.0, 22°C); Bacillus subtilis [Malladi 2011]
- 0.055 mM for S-(3,5-dideoxy-D-erythro-pentofuranos-5-yl)homocysteine (pH 7.0, 23°C); Bacillus subtilis [Wnuk 2009]
- 0.061 mM for methionine (Co2+ substituted enzyme); Bacillus subtilis [Zhu 2006]
- 0.066 mM for S-(5-deoxy-3-O-methyl-D-xylofuranos-5-yl)homocysteine (pH 7.0, 23°C); Bacillus subtilis [Wnuk 2009]
- 0.068 mM for D-ribosylornithine (Co2+ substituted enzyme); Bacillus subtilis [Zhu 2006]
- 0.147 mM for D-erythronohydroxamic acid (Fe2+ substituted enzyme); Bacillus subtilis [Zhu 2006]
- 0.156 mM for D-erythronohydroxamic acid (Co2+ substituted enzyme); Bacillus subtilis [Zhu 2006]
- 0.55 mM for D-erythronohydroxamic acid (Co2+ substituted enzyme); Vibrio harveyi [Zhu 2006]
- 0.72 mM for D-erythronohydroxamic acid (Co2+ substituted enzyme); Escherichia coli [Shen 2006]
- 2.4 mM for D-erythronohydroxamic acid (Zn2+ substituted enzyme); Bacillus subtilis [Zhu 2006]

KM:
- KM-values of enzyme forms enriched in either Fe2+, Co2+ or Zn2+; Bacillus subtilis [Zhu 2003]
- 0.0014 mM for S-ribosylhomocysteine; Bacillus subtilis [Rajan 2005]
- 0.0019 mM for S-ribosylhomocysteine (Fe2+ containing BsLuxS); Bacillus subtilis [Zhu 2006]
- 0.0023 mM for S-ribosylhomocysteine (Co2+ substituted BsLuxS); Bacillus subtilis [Zhu 2006]
- 0.0023 mM for S-ribosylhomocysteine (wild type enzyme); Bacillus subtilis [Gopishetty 2009]
- 0.0025 mM for S-ribosylhomocysteine (native enzyme); Bacillus subtilis [Zhu 2003]
- 0.0036 mM for (2R)-2-amino-4-[[(2S,4S)-2,4,5-trihydroxy-3-oxopentyl]sulfanyl]butanoic acid (wild type enzyme); Bacillus subtilis [Gopishetty 2009]
- 0.016 mM for S-ribosylhomocysteine (C41A mutant); Escherichia coli [Zhu 2006]
- 0.016 mM for S-ribosylhomocysteine (Co2+ substitued enzyme); Escherichia coli [Shen 2006]
- 0.016 mM for S-ribosylhomocysteine (wild type enzyme); Escherichia coli [Zhu 2006]
- 0.0164 mM for S-ribosylhomocysteine (wild-type, pH 7.5, 37°C); Streptococcus suis [Wang 2015]
- 0.0223 mM for S-ribosylhomocysteine (mutant F80M, pH 7.5, 37°C); Streptococcus suis [Wang 2015]
- 0.027 mM for (2R)-2-amino-4-[[(2S,4S)-2,4,5-trihydroxy-3-oxopentyl]sulfanyl]butanoic acid (wild type enzyme); Escherichia coli, Vibrio harveyi [Gopishetty 2009]
- 0.037 mM for S-ribosylhomocysteine (wild type enzyme); Escherichia coli, Vibrio harveyi [Gopishetty 2009]
- 0.039 mM for S-ribosylhomocysteine; Vibrio harveyi [Rajan 2005]
- 0.039 mM for S-ribosylhomocysteine (Co2+ substituted VhLuxS); Vibrio harveyi [Zhu 2006]
- 0.041 mM for (2R)-2-amino-4-[[(2S,4S)-2,4,5-trihydroxy-3-oxopentyl]sulfanyl]butanoic acid (mutant enzyme S6A); Vibrio harveyi [Gopishetty 2009]
- 0.041 mM for S-ribosylhomocysteine (mutant enzyme S6A); Vibrio harveyi [Gopishetty 2009]
- 0.0577 mM for S-ribosylhomocysteine (mutant C82S, pH 7.5, 37°C); Streptococcus suis [Wang 2015]
- 0.058 mM for S-ribosylhomocysteine (Zn2+ substituted BsLuxS); Bacillus subtilis [Zhu 2006]
- 0.0604 mM for S-ribosylhomocysteine (mutant F80M/H87Y, pH 7.5, 37°C); Streptococcus suis [Wang 2015]
- 0.0708 mM for S-ribosylhomocysteine (mutant H87Y, pH 7.5, 37°C); Streptococcus suis [Wang 2015]
- 0.098 mM for (2R)-2-amino-4-[[(2S,4S)-2,4,5-trihydroxy-3-oxopentyl]sulfanyl]butanoic acid (mutant enzyme E57A); Vibrio harveyi [Gopishetty 2009]
- 0.15 mM for (2R)-2-amino-4-[[(2S,4S)-2,4,5-trihydroxy-3-oxopentyl]sulfanyl]butanoic acid (mutant enzyme R39M); Vibrio harveyi [Gopishetty 2009]
- 0.18 mM for S-ribosylhomocysteine (mutant enzyme E57D); Bacillus subtilis [Zhu 2003]
- 0.52 mM for (2R)-2-amino-4-[[(2S,4S)-2,4,5-trihydroxy-3-oxopentyl]sulfanyl]butanoic acid (mutant enzyme H11Q); Vibrio harveyi [Gopishetty 2009]
- 0.7 mM for (2R)-2-amino-4-[[(2S,4S)-2,4,5-trihydroxy-3-oxopentyl]sulfanyl]butanoic acid (mutant enzyme C83A); Vibrio harveyi [Gopishetty 2009]
- 0.73 mM for (2R)-2-amino-4-[[(2S,4S)-2,4,5-trihydroxy-3-oxopentyl]sulfanyl]butanoic acid (mutant enzyme E57D); Vibrio harveyi [Gopishetty 2009]
- 0.88 mM for S-ribosylhomocysteine (isoform LuxS2, pH 8.0, 37°C); Lactiplantibacillus plantarum [Song 2018]
- 1.23 mM for S-ribosylhomocysteine (isoform LuxS1, pH 8.0, 45°C); Lactiplantibacillus plantarum [Song 2018]

kcat:
- turnover numbers of enzyme forms enriched in either Fe2+, Co2+ or Zn2+; Bacillus subtilis [Zhu 2003]
- 0.009 s-1 for S-ribosylhomocysteine (mutant F80M/H87Y, pH 7.5, 37°C); Streptococcus suis [Wang 2015]
- 0.01 s-1 for S-ribosylhomocysteine (mutant C82S, pH 7.5, 37°C); Streptococcus suis [Wang 2015]
- 0.011 s-1 for S-ribosylhomocysteine (mutant H87Y, pH 7.5, 37°C); Streptococcus suis [Wang 2015]
- 0.012 s-1 for (2R)-2-amino-4-[[(2S,4S)-2,4,5-trihydroxy-3-oxopentyl]sulfanyl]butanoic acid (mutant enzyme E57A); Vibrio harveyi [Gopishetty 2009]
- 0.016 s-1 for (2R)-2-amino-4-[[(2S,4S)-2,4,5-trihydroxy-3-oxopentyl]sulfanyl]butanoic acid (mutant enzyme R39M); Vibrio harveyi [Gopishetty 2009]
- 0.02 s-1 for S-ribosylhomocysteine (mutant F80M, pH 7.5, 37°C); Streptococcus suis [Wang 2015]
- 0.022 s-1 for (2R)-2-amino-4-[[(2S,4S)-2,4,5-trihydroxy-3-oxopentyl]sulfanyl]butanoic acid (mutant enzyme C83A); Vibrio harveyi [Gopishetty 2009]
- 0.024 s-1 for (2R)-2-amino-4-[[(2S,4S)-2,4,5-trihydroxy-3-oxopentyl]sulfanyl]butanoic acid (mutant enzyme H11Q); Vibrio harveyi [Gopishetty 2009]
- 0.026 s-1 for (2R)-2-amino-4-[[(2S,4S)-2,4,5-trihydroxy-3-oxopentyl]sulfanyl]butanoic acid (mutant enzyme E57D); Vibrio harveyi [Gopishetty 2009]
- 0.027 s-1 for S-ribosylhomocysteine (mutant enzyme S6A); Vibrio harveyi [Gopishetty 2009]
- 0.03 s-1 for S-ribosylhomocysteine; Bacillus subtilis [Rajan 2005]
- 0.03 s-1 for S-ribosylhomocysteine (wild type enzyme); Bacillus subtilis [Gopishetty 2009]
- 0.038 s-1 for (2R)-2-amino-4-[[(2S,4S)-2,4,5-trihydroxy-3-oxopentyl]sulfanyl]butanoic acid (wild type enzyme); Bacillus subtilis [Gopishetty 2009]
- 0.102 s-1 for S-ribosylhomocysteine (wild-type, pH 7.5, 37°C); Streptococcus suis [Wang 2015]
- 0.14 s-1 for (2R)-2-amino-4-[[(2S,4S)-2,4,5-trihydroxy-3-oxopentyl]sulfanyl]butanoic acid (mutant enzyme S6A); Vibrio harveyi [Gopishetty 2009]
- 0.34 s-1 for S-ribosylhomocysteine (isoform LuxS2, pH 8.0, 37°C); Lactiplantibacillus plantarum [Song 2018]
- 0.4 s-1 for (2R)-2-amino-4-[[(2S,4S)-2,4,5-trihydroxy-3-oxopentyl]sulfanyl]butanoic acid (wild type enzyme); Escherichia coli [Gopishetty 2009]
- 0.4 s-1 for S-ribosylhomocysteine; Vibrio harveyi [Rajan 2005]
- 0.4 s-1 for S-ribosylhomocysteine (wild type enzyme); Escherichia coli, Vibrio harveyi [Gopishetty 2009]
- 0.47 s-1 for S-ribosylhomocysteine (isoform LuxS1, pH 8.0, 45°C); Lactiplantibacillus plantarum [Song 2018]
- 0.64 s-1 for (2R)-2-amino-4-[[(2S,4S)-2,4,5-trihydroxy-3-oxopentyl]sulfanyl]butanoic acid (wild type enzyme); Vibrio harveyi [Gopishetty 2009]

kcat/KM:
- 0.149 mM-1 s-1 for S-ribosylhomocysteine (mutant F80M/H87Y, pH 7.5, 37°C); Streptococcus suis [Wang 2015]
- 0.153 mM-1 s-1 for S-ribosylhomocysteine (mutant H87Y, pH 7.5, 37°C); Streptococcus suis [Wang 2015]
- 0.168 mM-1 s-1 for S-ribosylhomocysteine (mutant C82S, pH 7.5, 37°C); Streptococcus suis [Wang 2015]
- 0.882 mM-1 s-1 for S-ribosylhomocysteine (mutant F80M, pH 7.5, 37°C); Streptococcus suis [Wang 2015]
- 6.21 mM-1 s-1 for S-ribosylhomocysteine (wild-type, pH 7.5, 37°C); Streptococcus suis [Wang 2015]

Function:
- elucidation of the mechanism of the first stage of the enzyme catalytic process by docking and molecular dynamics simulations, overview. An active site water stably locates within the active site, it can facilitate ring-opening of either alpha-S-ribosylhomocysteine or beta-furanose, leading to formation of a common active-site-bound 2-keto-S-ribosylhomocysteine intermediate, without the need to pass through a linear aldose S-ribosylhomocysteine configuration. Catalytic importance of several active site residues including Ser6, His11, Arg39, Cys84, and Glu57; Bacillus subtilis [Huang 2012]
- modeling of enzyme protein structure and luxS-mediated global regulation using the genome-wide microarray analyses, overview; Streptococcus suis [Cao 2011]
- malfunction (inactivation of luxS gene leads to a wide range of phenotypic changes including thinner capsular walls, increased tolerance to H2O2, reduced adherence capacity to epithelial cells. In particular, loss of LuxS impairs dramatically full virulence of serotype 2 in experimental model of piglets, and functional complementation restores virulence nearly to the level of parent strain); Streptococcus suis [Cao 2011]
- malfunction (mutation affects biofilm formation); Staphylococcus epidermidis, Haemophilus influenzae, Streptococcus mutans [Bhattacharyya 2009]
- malfunction (mutation affects motility/flagella formation/metabolism); Escherichia coli, Helicobacter pylori, Campylobacter jejuni, Staphylococcus aureus [Bhattacharyya 2009]
- malfunction (mutation affects toxin production); Vibrio cholerae, Clostridium perfringens, Streptococcus pyogenes, Shigella flexneri [Bhattacharyya 2009]
- malfunction (transcriptomic and metabolomic changes of wild-type enzyme and an insertional knockout mutant strains, especially expression of lipoproteins of the YaeC family and cysteine synthase are affected, overview); Limosilactobacillus reuteri [Wilson 2012]
- physiological function (Deletion of the luxS gene increases biofilm formation, but does not affect the bacterial growth rate. Deletion of the luxS gene also increases cell-surface hydrophobicity. The luxS mutant strain tends to aggregate into distinct clusters and relatively dense structures, whereas the wild-type strain appears confluent and more evenly distributed. All genes examined are up-regulated in the biofilms formed by the luxS mutant strain); Enterococcus faecalis [He 2016]
- physiological function (S-ribosyl homocysteinase is a key enzyme in the formation of the signaling molecule of QS-2, autoinducer II); Bacillus subtilis [Huang 2012]
- physiological function (S-ribosylhomocysteinase from Streptococcus mutans plays a crucial role in the quorum-sensing system); Streptococcus mutans [Li 2012]
- physiological function (isogenic strains carrying mutations in luxS or its neighboring genes cysK, and metB can not grow without added cysteine, suggesting roles in cysteine synthesis. Growth of the DELTAluxSHp mutant is restored by homocysteine or cystathionine. S-ribosylhomocysteine accumulates in the DELTAluxS mutant, suggesting that in Helicobacter pylori, S-ribosylhomocysteine is converted by LuxS to homocysteine as in the classic activated methyl cycle, and thence by CysK to cystathionine and by MetB to cysteine); Helicobacter pylori [Doherty 2010]
- physiological function (mutation of luxS leads to profound differences in activated methyl cycle metabolite concentrations. Unable to metabolize these substrates, the concentration of S-ribosylhomocysteine continues to accrue throughout their growth. By the stationary phase, the concentration of ribosylhomocysteine in the DELTAluxS mutant is approximately 460fold higher when compared with that in the wild-type strain. Homocysteine is significantly lower in the mutant when compared with the wild-type); Escherichia coli [Halliday 2010]
- physiological function (produces precursor of type 2 autoinducer for bacterial cell-cell communication); Bacillus subtilis [Wnuk 2009]
- physiological function (the enzyme is required for biosynthesis of autoinducer 2, AI-2, a hormone-like molecule involved in quorum sensing, which is a cell-cell signaling mechanism based on cell density); Bacteroides fragilis, Phocaeicola vulgatus [Peixoto 2014]
- physiological function (the enzyme is required for synthesis of autoinducer 2, a signaling molecule for inter-species quorum sensing. Cell adherence analyses with human laryngeal epithelial cell line Hep-2 and human umbilical vein endothelial cells); Streptococcus suis [Cao 2011]
- physiological function (two potential roles for the enzyme, the first is in the production of autoinducer-2, mediating quorum sensing, and the second is as an enzyme in the activated methyl cycle, where it catalyzes the conversion of S-ribosylhomocysteine to homocysteine. The by-product of the reaction catalyzed by the enzyme is (S)-4,5-dihydroxy-2,3-pentanedione, which spontaneously forms the furanones known collectively as autoinducer-2, AI-2); Limosilactobacillus reuteri [Wilson 2012]
- physiological function Fe(III) upregulates expression of luxS and Fe(III) strongly enhances biofilm formation at concentrations above 50 microM. A luxS-deficient mutant fails to form a biofilm, even with Fe(III) supplementation, whereas a derivative over-expressing luxS exhibits enhanced biofilm formation capacity, and can form a biofilm without added Fe(III). The luxS-deficient mutant exhibits reduced expression of the major Fe(III) transporter PiuA, and cellular cencentration of Fe(III) is significantly lower than in wild-type. The luxS overexpressing mutant has a significantly higher cellular concentration of Fe(III) than the wild-type. Release of extracellular DNA, which is an important component of the biofilm matrix, is also directly related to luxS expression. Genetic competence, as well as expression of competence genes comD, comX, comW, cglA and dltA, and the murein hydrolase cbpD associated with fratricide-dependent DN release, are all directly related to luxS expression levels, and further up-regulated by Fe(III); Streptococcus pneumoniae [Trappetti 2011]

Expression:
- Fe(III) upregulates expression of luxS and Fe(III) strongly enhances biofilm formation at concentrations above 50 microM (up-regulated); Streptococcus pneumoniae [Trappetti 2011]

Source tissue:
- luxS expression is detectable only at the base of fruiting bodies; Bacillus subtilis, Campylobacter jejuni [Hardie 2008]

Variants:
- a luxS deletion mutant shows obvious growth deficiency when cultured in the serum-free medium and biofilm formation is significantly enhanced, in a mouse infection model, the 50% lethal dose of the mutant strain is increased up to 96fold, and the ability to colonize in different mouse tissues is significantly decreased; Actinobacillus pleuropneumoniae [Li 2008]
- a luxS null mutant, constructed by allelic exchange via the replacement of an erythromycin resistance determinant to the gene, is able to accelerate biofilm formation on a polystyrene surface during the mid-exponential growth phase; Streptococcus mutans [Huang 2008]
- deletion of luxS alters biofilm formations in static and flow-through conditions, a luxS mutation does not cause a large difference in global gene expression; Shewanella oneidensis [Learman 2009]
- disruption of luxS affects hyaluronidase and intermedilysin gene expressions and leads to 5fold decrease in haemolytic activity of the mutant; Streptococcus intermedius [Pecharki 2008]
- generation of a knockout mutant by insertional mutation of the luxS gene, transcriptomic and metabolomic changes of wild-type and mutant strains, overview; Limosilactobacillus reuteri [Wilson 2012]
- generation of a luxS null mutant of 05ZYH33 strain is obtained by homologous recombination; Streptococcus suis [Cao 2011]
- inactivation of the luxS gene impairs motility, extracellular polysaccharide production, and tolerance for hydrogen peroxide, and reduces virulence on pear leaves; Erwinia amylovora [Gao 2009]
- the DELTA luxS mutant abolishes AI-2 production and is more sensitive to hydrogen peroxide and cumene hydroperoxide than the wild type enzyme; Campylobacter jejuni [He 2008]
- the luxS isogenic mutant, prepared by marker exchange mutagenesis, shows an alteration in the dynamics and architecture of the biofilm formation, a decrease in the motility of the bacterium, and an enhanced virulence in the septicemic mouse model; Aeromonas hydrophila [Kozlova 2008]
- the luxS knockout mutant CMPG5412 shows drastically reduced persistence in mice which is related to less survival in simulated gastric juice, indicating that LuxS metabolism is crucial for the gastric stress resistance, the suppressor mutations in the luxS knockout mutant CMPG5413 compensates for the metabolic defects of the luxS mutation and restores the resistance to gastric juice but causes a defect in adherence, biofilm formation, and exopolysaccharide production; Lacticaseibacillus rhamnosus [Lebeer 2008]
- the luxS mutants MYJS and MYJM exhibit a lower growth rate and defective flagellar biosynthesis, show a significant decrease in protease production and an increase in both extracellular polysaccharide production and biofilm development; Vibrio alginolyticus [Ye 2008]
- C41A (by site directed mutagenesis); Escherichia coli [Zhu 2006]
- C82A (inactive, mutation decreases autoinducer AI-2 production and biofilm formation); Streptococcus suis [Wang 2015]
- C82S (43fold decrease in activity, mutation decreases autoinducer AI-2 production and biofilm formation); Streptococcus suis [Wang 2015]
- C83A (mutant shows lower activity than the wild type enzyme); Vibrio harveyi [Gopishetty 2009]
- C83D (by site directed mutagenesis); Escherichia coli [Zhu 2006]
- C84A (no catalytic activity); Bacillus subtilis [Zhu 2003]
- C84A (site-directed mutagenesis, catalytically inactive mutant, the mutant contains a Co2+ ion, in the wild-type the substrate's cyclic ribosyl moiety is positioned adjacent to the Zn2+ ion, while in the mutant the noncyclic ribosyl is ligated to the Co2+ via its C2-O carbonyl oxygen); Bacillus subtilis [Huang 2012]
- C84D (more than 220fold reduced activity); Bacillus subtilis [Zhu 2003]
- C84D (site-directed mutagenesis, the mutant shows reduced activity compared to the wild-type enzyme); Bacillus subtilis [Huang 2012]
- C84S (more than 220fold reduced activity); Bacillus subtilis [Zhu 2003]
- C85A (catalytically inactive mutant); Bacillus subtilis [Rajan 2005]
- E57A (mutant shows lower activity than the wild type enzyme); Vibrio harveyi [Gopishetty 2009]
- E57A (no detectable activity); Bacillus subtilis [Zhu 2003]
- E57D (220fold reduced activity); Bacillus subtilis [Zhu 2003]
- E57D (mutant shows lower activity than the wild type enzyme); Vibrio harveyi [Gopishetty 2009]
- E57Q (no detectable activity); Bacillus subtilis [Zhu 2003]
- F80M (7fold decrease in activity, mutation decreases autoinducer AI-2 production and biofilm formation); Streptococcus suis [Wang 2015]
- F80M/H87Y (42fold decrease in activity, mutation decreases autoinducer AI-2 production and biofilm formation); Streptococcus suis [Wang 2015]
- H11Q (by site directed mutagenesis); Bacillus subtilis [Zhu 2006]
- H11Q (mutant shows lower activity than the wild type enzyme); Vibrio harveyi [Gopishetty 2009]
- H87Y (37fold decrease in activity, mutation decreases autoinducer AI-2 production and biofilm formation); Streptococcus suis [Wang 2015]
- inactive luxS leads to decreased virulence in Vibrio alginolyticus Vibrio alginolyticus; Vibrio alginolyticus [Tian 2008]
- R39M (by site directed mutagenesis); Bacillus subtilis [Zhu 2006]
- R39M (mutant shows lower activity than the wild type enzyme); Vibrio harveyi [Gopishetty 2009]
- S6A (by site directed mutagenesis); Bacillus subtilis [Zhu 2006]
- S6A (mutant shows lower activity than the wild type enzyme); Vibrio harveyi [Gopishetty 2009]
- Y89F (by site directed mutagenesis); Bacillus subtilis [Zhu 2006]

Subunits:
- x * 17400, calculated from sequence, x * 22000, SDS-PAGE, recombinant protein including His-tag; Lactiplantibacillus plantarum [Song 2018]
- x * 17500, calculated from sequence, x * 22000, SDS-PAGE, recombinant protein including His-tag; Lactiplantibacillus plantarum [Song 2018]
- dimer; Bacillus subtilis [Ruzheinikov 2001, Hilgers 2001]
- homodimer (3 * 12500); Escherichia coli [Zhu 2006]

Molecular weight:
- 12500 Da (3 * 12500); Escherichia coli [Zhu 2006]

pH optimum:
- 7 (assay at); Bacillus subtilis [Wnuk 2009]

Temperature optimum:
- 23 °C (assay at); Bacillus subtilis [Wnuk 2009]
- 37 °C (isoform LuxS2); Lactiplantibacillus plantarum [Song 2018]
- 45 °C (isoform LuxS1); Lactiplantibacillus plantarum [Song 2018]

pI:
- 6.3 (isoform LuxS1, calculated from sequence); Lactiplantibacillus plantarum [Song 2018]
- 6.3 (isoform LuxS2, calculated from sequence); Lactiplantibacillus plantarum [Song 2018]

Thermal stability:
- 37 °C (LuxS expression is decreased at 37°C); Edwardsiella tarda [Zhang 2008]

Stability:
- absorption and electron paramagnetic resonance spectroscopic studies reveals that the active form of LuxS contains a metal-bound water and a thiolate ion at Cys-83, an invariant Arg-39 in the active site is partially responsible for stabilizing the thiolate anion of Cys-83; Bacillus subtilis, Vibrio harveyi [Zhu 2006]

Storage:
- -80°C, when stored in the frozen form, the LuxS proteins are stable for at least 6 months; Bacillus subtilis [Zhu 2003]

Oxidation stability:
- the DELTAluxS mutant shows higher sensitivity to both hydrogen peroxide and cumene hydroperoxide than the wild type enzyme with consistently greater zones of inhibition; Campylobacter jejuni [He 2008]

Crystal structure:
- Co2+-substituted BsLuxS is cocrystallized with inhibitors (2S)-2-amino-4-[(2R,3S)-2,3-dihydroxy-3-N-hydroxycarbamoylpropylmercapto] butyric acid and (2S)-2-amino-4-[(2R,3R)-2,3-dihydroxy-3-N-hydroxycarbamoylpropylmercapto] butyric acid by the hanging drop vapor diffusion method; Bacillus subtilis [Zhu 2006]
- hanging drop vapor diffusion, inactive mutant C84A of Co2+-substituted LuxS is cocrystallized with the 2-ketone intermediate and the structure is determined to 1.8 A resolution; Bacillus subtilis [Rajan 2005]
- hanging-drop vapor diffusion method with ammonium sulfate as precipitant, structure at 1.6 A resolution; Bacillus subtilis [Hilgers 2001]
- hanging-drop vapour diffusion method with ammonium sulfate as the precipitant. The crystals belong to the enantiomorphic space groups P6(1)22 or P6(5)22 with approximate unit-cell parameters A = b = 63.6, c = 151.5 A. The crystals diffract X-rays to at least 1.55 A resolution on a synchrotron-radiation source; Bacillus subtilis [Das 2001]
- purified recombinant enzyme, hanging-drop vapour-diffusion method, mixing of 0.001 ml of 10 mg/ml protein in 10 mM Tris-HCl pH 8.0, 100 mM NaCl, 1 mM DTT, with 0.001 ml of reservoir solution containing 0.1 M Tris-HCl pH 8.0, 20% w/v PEG 3350, and equilibartion against 0.2 ml of reservoir solution, 18°C, X-ray diffraction structure determination and analysis at 2.4 A resolution; Streptococcus mutans [Li 2012]
- structure of LuxS is determined at 1.2 A resolution, together with the binary complexes of LuxS with S-ribosylhomocysteine and homocysteine to 2.2 A and 2.3 A resolution, hanging-drop vapour diffusion method; Bacillus subtilis [Ruzheinikov 2001]
- to 1.93 A resolution; Streptococcus suis [Wang 2015]

References:
[Das 2001] Das, S.K.; Sedelnikova, S.E.; Baker, P.J.; Ruzheinikov, S.N.; Foster, S.; Hartley, A.; Horsburgh, M.J.; Rice, D.W. Cloning, purification, crystallization and preliminary crystallographic analysis of Bacillus subtilis LuxS (2001), Acta Crystallogr. Sect. D, 57, 1324-1325.
[Zhu 2003] Zhu, J.; Dizin, E.; Hu, X.; Wavreille, A.S.; Park, J.; Pei, D. S-Ribosylhomocysteinase (LuxS) is a mononuclear iron protein (2003), Biochemistry, 42, 4717-4726.
[Ruzheinikov 2001] Ruzheinikov, S.N.; Das, S.K.; Sedelnikova, S.E.; Hartley, A.; Foster, S.J.; Horsburgh, M.J.; Cox, A.G.; McCleod, C.W.; Mekhalfia, A.; Blackburn, G.M.; Rice, D.W.; Baker, P.J. The 1.2 A structure of a novel quorum-sensing protein, Bacillus subtilis LuxS (2001), J. Mol. Biol., 313, 111-122.
[Hilgers 2001] Hilgers, M.T.; Ludwig, M.L. Crystal structure of the quorum-sensing protein LuxS reveals a catalytic metal site (2001), Proc. Natl. Acad. Sci. USA, 98, 11169-11174.
[Rajan 2005] Rajan, R.; Zhu, J.; Hu, X.; Pei, D.; Bell, C.E. Crystal structure of S-ribosylhomocysteinase (LuxS) in complex with a catalytic 2-ketone intermediate (2005), Biochemistry, 44, 3745-3753.
[Zhu 2006] Zhu, J.; Knottenbelt, S.; Kirk, M.L.; Pei, D. Catalytic mechanism of S-ribosylhomocysteinase: ionization state of active-site residues (2006), Biochemistry, 45, 12195-12203.
[Shen 2006] Shen, G.; Rajan, R.; Zhu, J.; Bell, C.E.; Pei, D. Design and synthesis of substrate and intermediate analogue inhibitors of S-ribosylhomocysteinase (2006), J. Med. Chem., 49, 3003-3011.
[Lebeer 2008] Lebeer, S.; Claes, I.J.; Verhoeven, T.L.; Shen, C.; Lambrichts, I.; Ceuppens, J.L.; Vanderleyden, J.; De Keersmaecker, S.C. Impact of luxS and suppressor mutations on the gastrointestinal transit of Lactobacillus rhamnosus GG (2008), Appl. Environ. Microbiol., 74, 4711-4718.
[Learman 2009] Learman, D.R.; Yi, H.; Brown, S.D.; Martin, S.L.; Geesey, G.G.; Stevens, A.M.; Hochella, M.F. Shewanella oneidensis MR-1 LuxS involvement in biofilm development and sulfur metabolism (2009), Appl. Environ. Microbiol., 75, 1301-1307.
[Tian 2008] Tian, Y.; Wang, Q.; Liu, Q.; Ma, Y.; Cao, X.; Guan, L.; Zhang, Y. Involvement of LuxS in the regulation of motility and flagella biogenesis in Vibrio alginolyticus (2008), Biosci. Biotechnol. Biochem., 72, 1063-1071.
[Gao 2009] Gao, Y.; Song, J.; Hu, B.; Zhang, L.; Liu, Q.; Liu, F. The luxS gene is involved in AI-2 production, pathogenicity, and some phenotypes in Erwinia amylovora (2009), Curr. Microbiol., 58, 1-10.
[He 2008] He, Y.; Frye, J.G.; Strobaugh, T.P.; Chen, C.Y. Analysis of AI-2/LuxS-dependent transcription in Campylobacter jejuni strain 81-176 (2008), Foodborne Pathog. Dis., 5, 399-415.
[Gopishetty 2009] Gopishetty, B.; Zhu, J.; Rajan, R.; Sobczak, A.J.; Wnuk, S.F.; Bell, C.E.; Pei, D. Probing the catalytic mechanism of S-ribosylhomocysteinase (LuxS) with catalytic intermediates and substrate analogues (2009), J. Am. Chem. Soc., 131, 1243-1250.
[Ye 2008] Ye, J.; Ma, Y.; Liu, Q.; Zhao, D.L.; Wang, Q.Y.; Zhang, Y.X. Regulation of Vibrio alginolyticus virulence by the LuxS quorum-sensing system (2008), J. Fish Dis., 31, 161-169.
[Huang 2008] Huang, Z.; Meric, G.; Liu, Z.; Ma, R.; Tang, Z.; Lejeune, P. luxS-Based quorum-sensing signaling affects biofilm formation in Streptococcus mutans (2008), J. Mol. Microbiol. Biotechnol., 17, 12-19.
[Li 2008] Li, L.; Zhou, R.; Li, T.; Kang, M.; Wan, Y.; Xu, Z.; Chen, H. Enhanced biofilm formation and reduced virulence of Actinobacillus pleuropneumoniae luxS mutant (2008), Microb. Pathog., 45, 192-200.
[Kozlova 2008] Kozlova, E.V.; Popov, V.L.; Sha, J.; Foltz, S.M.; Erova, T.E.; Agar, S.L.; Horneman, A.J.; Chopra, A.K. Mutation in the S-ribosylhomocysteinase (luxS) gene involved in quorum sensing affects biofilm formation and virulence in a clinical isolate of Aeromonas hydrophila (2008), Microb. Pathog., 45, 343-354.
[Zhang 2008] Zhang, M.; Sun, K.; Sun, L. Regulation of autoinducer 2 production and luxS expression in a pathogenic Edwardsiella tarda strain (2008), Microbiology, 154, 2060-2069.
[Hardie 2008] Hardie, K.R.; Heurlier, K. Establishing bacterial communities by word of mouth: LuxS and autoinducer 2 in biofilm development (2008), Nat. Rev. Microbiol., 6, 635-643.
[Pecharki 2008] Pecharki, D.; Petersen, F.C.; Scheie, A.A. LuxS and expression of virulence factors in Streptococcus intermedius (2008), Oral Microbiol. Immunol., 23, 79-83.
[Wnuk 2009] Wnuk, S.F.; Robert, J.; Sobczak, A.J.; Meyers, B.P.; Malladi, V.L.; Zhu, J.; Gopishetty, B.; Pei, D. Inhibition of S-ribosylhomocysteinase (LuxS) by substrate analogues modified at the ribosyl C-3 position (2009), Bioorg. Med. Chem., 17, 6699-6706.
[Bhattacharyya 2009] Bhattacharyya, M.; Vishveshwara, S. Functional correlation of bacterial LuxS with their quaternary associations: interface analysis of the structure networks (2009), BMC Struct. Biol., 9, 8.
[Halliday 2010] Halliday, N.M.; Hardie, K.R.; Williams, P.; Winzer, K.; Barrett, D.A. Quantitative liquid chromatography-tandem mass spectrometry profiling of activated methyl cycle metabolites involved in LuxS-dependent quorum sensing in Escherichia coli (2010), Anal. Biochem., 403, 20-29.
[Malladi 2011] Malladi, V.L.; Sobczak, A.J.; Meyer, T.M.; Pei, D.; Wnuk, S.F. Inhibition of LuxS by S-ribosylhomocysteine analogues containing a [4-aza]ribose ring (2011), Bioorg. Med. Chem., 19, 5507-5519.
[Trappetti 2011] Trappetti, C.; Potter, A.J.; Paton, A.W.; Oggioni, M.R.; Paton, J.C. LuxS mediates iron-dependent biofilm formation, competence and fratricide in Streptococcus pneumoniae (2011), Infect. Immun., 79, 4550-4558.
[Doherty 2010] Doherty, N.C.; Shen, F.; Halliday, N.M.; Barrett, D.A.; Hardie, K.R.; Winzer, K.; Atherton, J.C. In Helicobacter pylori, LuxS is a key enzyme in cysteine provision through a reverse transsulfuration pathway (2010), J. Bacteriol., 192, 1184-1192.
[Li 2012] Li, H.; Zhao, H.; Zhu, L.; Hong, L.; Zhang, H.; Lin, F.; Xu, C.; Li, S.; Zhang, Z. Crystallization and preliminary X-ray analysis of S-ribosylhomocysteinase from Streptococcus mutans (2012), Acta Crystallogr. Sect. F, 68, 199-202.
[Wilson 2012] Wilson, C.M.; Aggio, R.B.; OToole, P.W.; Villas-Boas, S.; Tannock, G.W. Transcriptional and metabolomic consequences of LuxS inactivation reveal a metabolic rather than quorum-sensing role for LuxS in Lactobacillus reuteri 100-23 (2012), J. Bacteriol., 194, 1743-1746.
[Peixoto 2014] Peixoto, R.J.; Miranda, K.R.; Ferreira, E.O.; de Paula, G.R.; Rocha, E.R.; Lobo, L.A.; Domingues, R.M. Production of AI-2 is mediated by the S-ribosylhomocystein lyase gene luxS in Bacteroides fragilis and Bacteroides vulgatus (2014), J. Basic Microbiol., 54, 644-649.
[Cao 2011] Cao, M.; Feng, Y.; Wang, C.; Zheng, F.; Li, M.; Liao, H.; Mao, Y.; Pan, X.; Wang, J.; Hu, D.; Hu, F.; Tang, J. Functional definition of LuxS, an autoinducer-2 (AI-2) synthase and its role in full virulence of Streptococcus suis serotype 2 (2011), J. Microbiol., 49, 1000-1011.
[Huang 2012] Huang, W.; Gherib, R.; Gauld, J.W. An active site water broadens substrate specificity in S-ribosylhomocysteinase (LuxS): a docking, MD, and QM/MM study (2012), J. Phys. Chem. B, 116, 8916-8929.
[He 2016] He, Z.; Liang, J.; Zhou, W.; Xie, Q.; Tang, Z.; Ma, R.; Huang, Z. Effect of the quorum-sensing luxS gene on biofilm formation by Enterococcus faecalis (2016), Eur. J. Oral Sci., 124, 234-240 .
[Wang 2015] Wang, Y.; Yi, L.; Wang, S.; Fan, H.; Ding, C.; Mao, X.; Lu, C. Crystal structure and identification of two key amino acids involved in AI-2 production and biofilm formation in Streptococcus suis LuxS (2015), PLoS ONE, 10, e0138826 .
[Song 2018] Song, X.D.; Liu, C.J.; Huang, S.H.; Li, X.R.; Yang, E.; Luo, Y.Y. Cloning, expression and characterization of two S-ribosylhomocysteine lyases from Lactobacillus plantarum YM-4-3 Implication of conserved and divergent roles in quorum sensing (2018), Protein Expr. Purif., 145, 32-38 .